# Mosquito-borne viral encephalitis
KEGG disease H00379
Category: Viral infectious disease

Mosquito-borne viral encephalitides are infections of the central nervous system caused by arboviruses (arthropod-borne viruses) and transmitted by mosquitoes. Arboviruses are zoonotic viruses and consist of taxonomically different viruses, including flavivirus, alphavirus and bunyavirus.

Pathogens:
  Japanese encephalitis virus (+ssRNA flavivirus)
  Saint Louis encephalitis virus (+ssRNA flavivirus)
  Murray Valley encephalitis virus (+ssRNA flavivirus)
  Rocio virus (+ssRNA flavivirus)
  Western equine encephalitis virus (+ssRNA alphavirus)
  Eastern equine encephalitis virus (+ssRNA alphavirus)
  Venezuelan equine encephalitis virus (+ssRNA alphavirus)
  La Crosse virus (-ssRNA phlebovirus)

Subgroups:
  Japanese encephalitis
  Saint Louis encephalitis
  Murray Valley encephalitis
  Rocio viral encephalitis
  Western equine encephalitis
  Eastern equine encephalitis
  Venezuelan equine encephalitis
  La Crosse encephalitis

Classification:
  Human diseases in ICD-11 classification > 01 Certain infectious or parasitic diseases > Viral infections of the central nervous system > 1C8Z  Viral infections of the central nervous system, unspecified
  Genome-based classification of infectious diseases > Viral infections > Infections caused by viruses

Cross-references:
  ICD-11: 1C8Z

References:
  Stahl JP et al. Epidemiology of viral encephalitis in 2011. Med Mal Infect 41:453-64 (2011) doi:10.1016/j.medmal.2011.05.015
  Gould EA and Solomon T. Pathogenic flaviviruses. Lancet 371:500-9 (2008) doi:10.1016/S0140-6736(08)60238-X
